# queuine
Type: small molecule
Organism: Homo sapiens
Identifier: CHEBI:17433

Curated causal relations that act on it:
1. TRNA-guanine transglycosylase complex (complex: QTRT1, QTRT2) up-regulates the quantity of queuine (small molecule) by chemical modification.
  Evidence (PMID 20354154; Homo sapiens): We find that human QTRTD1 (hQTRTD1) co-purifies with polyhistidine-tagged human QTRT1 (ht-hQTRT1) via Ni(2+) affinity chromatography. Cross-linking experiments, mass spectrometry, and size exclusion chromatography results are consistent with the two proteins existing as a heterodimer. Taken together, these results indicate that the human TGT is composed of a catalytic subunit, hQTRT1, and hQTRTD1, not USP14. hQTRTD1 has been implicated as the salvage enzyme that generates free queuine from QMP.
2. guanine (small molecule) up-regulates the quantity of queuine (small molecule) as its precursor.
  Evidence (PMID 20354154; Homo sapiens): We find that human QTRTD1 (hQTRTD1) co-purifies with polyhistidine-tagged human QTRT1 (ht-hQTRT1) via Ni(2+) affinity chromatography. Cross-linking experiments, mass spectrometry, and size exclusion chromatography results are consistent with the two proteins existing as a heterodimer. Taken together, these results indicate that the human TGT is composed of a catalytic subunit, hQTRT1, and hQTRTD1, not USP14. hQTRTD1 has been implicated as the salvage enzyme that generates free queuine from QMP.